Organism: Anaeromyxobacter sp. (strain Fw109-5)

Sub-pathway: CO(2) and NH(3) from urea (urease route)
Step 1 of 1: Urease subunit alpha, gene ureC (Anae109_4049), UniProt A7HHN1, EC 3.5.1.5
  urea + 2 H2O + H(+) = hydrogencarbonate + 2 NH4(+) [RHEA:20557]
  Cofactors: Ni cation
  Location: Cytoplasm
  Evidence for the pathway: by sequence model

Pathway: urea degradation (nitrogen metabolism) in Anaeromyxobacter sp. (strain Fw109-5).
